# Trrap (transformation/transcription domain-associated protein)

Organism: Mus musculus
Source: TRRUST v2
Content: regulatory links found by sentence-based text mining and checked by hand

Repressed targets (1):
- Mitf (melanogenesis associated transcription factor): PMID 15581068
